Organism: Shewanella amazonensis (strain ATCC BAA-1098 / SB2B)

Member: 7-cyano-7-deazaguanine synthase, gene queC (Sama_1826), UniProt A1S6M5, EC 6.3.4.20
  7-carboxy-7-carbaguanine + NH4(+) + 2 ATP => 7-cyano-7-carbaguanine + 2 AMP + 2 diphosphate + 2 H(+) [RHEA:27982]
  7-carboxy-7-carbaguanine + ATP + H(+) => 7-carboxyadenylyl-7-carbaguanine + diphosphate [RHEA:85175]
  7-carboxyadenylyl-7-carbaguanine + NH4(+) => 7-amido-7-carbaguanine + AMP + 2 H(+) [RHEA:85179]
  7-amido-7-carbaguanine + ATP => 7-iminomethyladenylyl-7-carbaguanine + diphosphate [RHEA:85183]
  7-iminomethyladenylyl-7-carbaguanine => 7-cyano-7-carbaguanine + AMP + H(+) [RHEA:85187]
  Cofactors: Zn(2+)
  Evidence for the pathway: by sequence model

Pathway: 7-cyano-7-deazaguanine biosynthesis (purine metabolism) in Shewanella amazonensis (strain ATCC BAA-1098 / SB2B).
